Reaction: malonyl-CoA (MNXM1106093) + a docosanoyl-[acp domain within a fatty acid synthase] (MNXM1134930) + H(+) (MNXM1) = a 3-oxotetracosanoyl-[acp domain within a fatty acid synthase] (MNXM1133882) + CO2 (MNXM13) + CoA (MNXM727276)
Mass and charge balanced.

The same reaction in each source database:
- MetaCyc: a docosanoyl-[acp domain within a fatty acid synthase] + malonyl-CoA + H+ => a 3-oxotetracosanoyl-[acp domain within a fatty acid synthase] + CO2 + coenzyme A

Names: 3-oxo-lignoceroyl-[acyl-carrier protein] synthase; fatty-acyl-CoA synthase system
EC numbers: 2.3.1.86 (fatty-acyl-CoA synthase system)
Source identifiers: MetaCyc RXN1G-499
MetaNetX MNXR191790
